Decrease, Mitochondrial membrane potential leads to Mitochondrial ATP production, decreased
Key event relationship 3613, AOP-Wiki
Upstream event: Decrease, Mitochondrial membrane potential
Downstream event: Mitochondrial ATP production, decreased

Part of:
- Deposition of ionising energy leading to population decline via mitochondrial dysfunction (AOP 387)